Pathway figure: Model for the involvement of the RA in neuronal differentiation
Paper: Retinoic Acid Induces Neurogenesis by Activating Both Retinoic Acid Receptors (RARs) and Peroxisome Proliferator-activated Receptor β/δ (PPARβ/δ). Shuiliang Yu, et al. J Biol Chem. 2012 Dec 7;287(50):42195-42205. PMC3516764, FIGURE 9
Text mining of the figure suggests these Homo sapiens genes: FABP5, RARB, PDK1, AJUBA, SIRT1

Caption: Model for the involvement of the RA in neuronal differentiation. RA promotes differentiation of stem cells into neural progenitor cells by activating the CRABP-II/RAR pathway. The alternative RA path, mediated by FABP5 and PPARβ/δ, can interfere with this step by inducing the expression of the RAR inhibitors Ajuba and Sirt1. This inhibition is avoided in early neurogenesis by an increase in the CRABP-II/FABP5 ratio and in the expression level of RARβ, ensuring that RA signaling is directed toward RAR. In later stages of differentiation, The CRABP-II/FABP5 ratio decreases, enabling RA to activate PPARβ/δ. In turn, the FABP5/PPARβ/δ pathway induces the expression of PDK1, thereby promoting differentiation of progenitor cells into mature neurons.
